Reaction: Hydrogenobyrinate (MNXM727805) = Precorrin 8 (MNXM729940)
Not balanced or not checked.
Compounds:
- Hydrogenobyrinate (MNXM727805; biggM:hgbyr)
- Precorrin 8 (MNXM729940; biggM:pre8)

The same reaction in each source database:
- BiGG: Hydrogenobyrinate = H+ + Precorrin 8

Names: Precorrin-8X methylmutase; precorrin-8X methylmutase
EC numbers: 5.4.99.61 (precorrin-8X methylmutase)
Source identifiers: BiGG PC8XM
MetaNetX MNXR151730
